Reaction: (1S)-trans-3-(2,2-Dichlorovinyl)-2,2-dimethylcyclopropane carboxylate (MNXM1103539) + (R)-alpha-Cyano(6-methoxy-2-naphthyl)-methanol (MNXM162879) = (R)-alpha-Cyano(6-methoxy-2-naphthyl)-methyl-(1S)-trans-3-(2,2-dichlorovinyl)-2,2-dimethylcyclopropane carboxylate (MNXM165339) + H2O (WATER)
Not balanced or not checked.
Compounds:
- (1S)-trans-3-(2,2-Dichlorovinyl)-2,2-dimethylcyclopropane carboxylate (MNXM1103539; sabiorkM:24670)
- (R)-alpha-Cyano(6-methoxy-2-naphthyl)-methanol (MNXM162879; sabiorkM:24760)
- (R)-alpha-Cyano(6-methoxy-2-naphthyl)-methyl-(1S)-trans-3-(2,2-dichlorovinyl)-2,2-dimethylcyclopropane carboxylate (MNXM165339; sabiorkM:24762)
- H2O (WATER; mnx:WATER), H2O, charge 0, SMILES [H]O[H]

The same reaction in each source database:
- SABIO-RK: H2O + (R)-alpha-Cyano(6-methoxy-2-naphthyl)-methyl-(1S)-trans-3-(2,2-dichlorovinyl)-2,2-dimethylcyclopropane carboxylate = (1S)-trans-3-(2,2-Dichlorovinyl)-2,2-dimethylcyclopropane carboxylate + (R)-alpha-Cyano(6-methoxy-2-naphthyl)-methanol

Names: carboxylesterase
EC numbers: 3.1.1.1 (carboxylesterase)
Source identifiers: SABIO-RK 9895
MetaNetX MNXR134095
